Cervix carcinoma
Organism: Homo sapiens
Source: DisGeNet, disease

Members (5):
FGFR3, HRAS, KRAS, STK11, TP53